MRS923
Type: synthetic organic

Targets:
- A1 receptor [Adora1] (antagonist; pKi 4.6; rat; PMID 8691424)
- A2A receptor [ADORA2A] (antagonist; pKi 4.3; human; PMID 8691424)